MNXR191457: methionine gamma-lyase

Reaction: 2-oxobutanoate (MNXM159) + H(+) (MNXM1) + dimethylselenide (MNXM6253) + NH4(+) (MNXM729302) = Se-methyl-L-selenomethionine (MNXM81721) + H2O (WATER)
Mass and charge balanced.
EC numbers: 4.4.1.11 (methionine gamma-lyase)

The same reaction in each source database:
- MetaCyc RXN-11064: Se-methyl-Se-L-methionine + H2O => dimethyl selenide + 2-oxobutanoate + ammonium + H+
